Caption: Role of NLRC5 in cancer immunity. NLRC5 expression is crucial for CD8+ T‐cell‐mediated anti‐tumor responses through the major histocompatibility complex (MHC) class I pathway. (a) Under normal circumstances, homeostatic immune surveillance can efficiently detect and eliminate cancer cells. (b) However, impaired NLRC5 expression and function in cancer cells can occur through multiple mechanisms such as DNA hypermethylation of the NLRC5 promoter, somatic mutations in the NLRC5 gene and/or chromosomal copy number loss of NLRC5. Subsequent down‐regulation of MHC class I antigen presentation allows for immune evasion and unchecked cancer growth.
Paper: MHC class I transactivator NLRC5 in host immunity, cancer and beyond. Steven X. Cho, et al. Immunology. 2021 Mar;162(3):252-261. PMC7884647, F4
Pathway figure: MHC class I transactivator NLRC5 in host immunity, cancer and beyond
